Curated chemical-gene interactions, Comparative Toxicogenomics Database
Organism: Mus musculus

The compound results in decreased expression of mRNA:
- Icam1 (PMID 32035082)
- Ppara (PMID 25689681)

Interactions in context:
- [the compound co-treated with TNF protein] results in increased expression of BIRC2 mRNA (PMID 32035082)
- [the compound co-treated with TNF protein] results in increased expression of ICAM1 protein (PMID 32035082)
- [the compound co-treated with TNF protein] results in increased expression of NFKBIA mRNA (PMID 32035082)
- [the compound co-treated with Lipopolysaccharides] affects the localization of RELA protein (PMID 32035082)
- [the compound co-treated with TNF protein] results in increased expression of TNFAIP3 mRNA (PMID 32035082)

Compound: Levofloxacin (MeSH D064704)
